MNXR192053: Glycolysis / Glyconeogenesis

Reaction: D-glucose (MNXM1364061) + dATP (MNXM286) = D-glucose 6-phosphate (MNXM1364111) + H(+) (MNXM1) + dADP (MNXM735047)
Mass and charge balanced.
Compounds:
- D-glucose (MNXM1364061; chebi:4167), C6H12O6, charge 0, SMILES OC[C@H]1OC(O)[C@H](O)[C@@H](O)[C@@H]1O
- dATP (MNXM286; chebi:61404), C10H12N5O12P3, charge -4, SMILES NC1=NC=NC2=C1N=CN2[C@H]1C[C@H](O)[C@@H](COP(=O)([O-])OP(=O)([O-])OP(=O)([O-])[O-])O1
- D-glucose 6-phosphate (MNXM1364111; chebi:61548), C6H11O9P, charge -2, SMILES O=P([O-])([O-])OC[C@H]1OC(O)[C@H](O)[C@@H](O)[C@@H]1O
- H(+) (MNXM1; mnx:PROTON), H, charge 1, SMILES [H+]
- dADP (MNXM735047; chebi:57667), C10H12N5O9P2, charge -3, SMILES NC1=NC=NC2=C1N=CN2[C@H]1C[C@H](O)[C@@H](COP(=O)([O-])OP(=O)([O-])[O-])O1
EC numbers: 2.7.1.1 (hexokinase); 2.7.1.2 (glucokinase)

The same reaction in each source database:
- BiGG r0355 (Glycolysis / Glyconeogenesis): DADP C10H12N5O9P2 + D-Glucose 6-phosphate + H+ = DATP C10H12N5O12P3 + D-Glucose
- KEGG R01139 (dATP:D-glucose 6-phosphotransferase): dATP + D-Glucose <=> dADP + D-Glucose 6-phosphate
- SABIO-RK 15: dATP + D-Glucose = dADP + D-Glucose 6-phosphate
- ModelSEED rxn00841 (dATP:D-glucose 6-phosphotransferase; R01139): D-Glucose + dATP = H+ + D-glucose-6-phosphate + dADP
- VMH r0355: dATP + D-glucose => h + dADP + D-Glucose 6-phosphate
